# CDCP1 (CUB domain containing protein 1)

Organism: Homo sapiens
Source: PhosphoSitePlus regulatory sites

Modified sites with a known effect (5):
- Y707 phosphorylation: KGPAVGIyNDNINTE | process: carcinogenesis, induced; cell growth, induced | note: Tyr734 is a key precursor phosphorylation event allowing Tyr707 and Tyr806 phosphorylation | PMID 25728678
- Y734 phosphorylation: KDNDSHVyAVIEDTM | function: molecular association, regulation; intracellular localization; phosphorylation | process: carcinogenesis, induced; cell growth, induced; cell motility, induced; cell adhesion, induced; cell motility, altered; cytoskeletal reorganization | protein binding: Src (induced); PKCD (induced); SHP-2 (induced) | note: Tyr734 is a key precursor phosphorylation event allowing Tyr707 and Tyr806 phosphorylation | PMID 14739293; 15851033; 20501830; 21725358; 21994943; 23300860; 25728678; 25876044
- Y743 phosphorylation: VIEDTMVyGHLLQDS | function: molecular association, regulation | process: cell growth, induced | protein binding: SHP-2 (induced) | PMID 23300860; 25876044
- Y762 phosphorylation: LQPEVDTyRPFQGTM | function: molecular association, regulation | process: cell growth, induced | protein binding: PKCD (induced) | PMID 15851033; 23300860
- Y806 phosphorylation: PESESEPyTFSHPNN | process: carcinogenesis, induced; cell growth, induced | note: Tyr734 is a key precursor phosphorylation event allowing Tyr707 and Tyr806 phosphorylation | PMID 25728678

Protein type: Cell surface; Membrane protein, integral
UniProt: Q9H5V8
